Polystyrenes
Gallus gallus, Comparative Toxicogenomics Database, MeSH D011137

Interactions in context:
- [Environmental Pollutants results in increased abundance of Polystyrenes] which results in increased expression of AKT1 mRNA (PMID 36205374)
- [Environmental Pollutants results in increased abundance of Polystyrenes] which results in increased expression of ATG12 mRNA (PMID 36205374)
- [Environmental Pollutants results in increased abundance of Polystyrenes] which results in increased expression of ATG12 protein (PMID 36205374)
- [Environmental Pollutants results in increased abundance of Polystyrenes] which results in increased expression of ATG5 mRNA (PMID 36205374)
- [Environmental Pollutants results in increased abundance of Polystyrenes] which results in increased expression of ATG5 protein (PMID 36205374)
- [Environmental Pollutants results in increased abundance of Polystyrenes] which results in increased expression of BAX mRNA (PMID 36205374)
- [Environmental Pollutants results in increased abundance of Polystyrenes] which results in increased expression of BAX protein (PMID 36205374)
- [Environmental Pollutants results in increased abundance of Polystyrenes] which results in decreased expression of BCL2 protein (PMID 36205374)
- [Environmental Pollutants results in increased abundance of Polystyrenes] which results in increased expression of BCL2 mRNA (PMID 36205374)
- [Environmental Pollutants results in increased abundance of Polystyrenes] which results in increased expression of BECN1 mRNA (PMID 36205374)
- [Environmental Pollutants results in increased abundance of Polystyrenes] which results in increased expression of BECN1 protein (PMID 36205374)
- [Environmental Pollutants results in increased abundance of Polystyrenes] which results in increased expression of CASP3 mRNA (PMID 36205374)
- [Environmental Pollutants results in increased abundance of Polystyrenes] which results in increased expression of CASP3 protein (PMID 36205374)
- [Environmental Pollutants results in increased abundance of Polystyrenes] which results in increased expression of CASP8 mRNA (PMID 36205374)
- [Environmental Pollutants results in increased abundance of Polystyrenes] which results in increased expression of CASP8 protein (PMID 36205374)
- [Environmental Pollutants results in increased abundance of Polystyrenes] which results in increased expression of CASP9 mRNA (PMID 36205374)
- [Environmental Pollutants results in increased abundance of Polystyrenes] which results in increased expression of CASP9 protein (PMID 36205374)
- [Environmental Pollutants results in increased abundance of Polystyrenes] which results in decreased activity of CAT protein (PMID 36205374)
- [Environmental Pollutants results in increased abundance of Polystyrenes] which results in increased expression of CYCS mRNA (PMID 36205374)
- [Environmental Pollutants results in increased abundance of Polystyrenes] which results in increased expression of CYCS protein (PMID 36205374)
- [Environmental Pollutants results in increased abundance of Polystyrenes] which results in increased expression of DNM1L mRNA (PMID 36205374)
- [Environmental Pollutants results in increased abundance of Polystyrenes] which results in increased expression of DNM1L protein (PMID 36205374)
- [Environmental Pollutants results in increased abundance of Polystyrenes] which results in increased expression of FADD mRNA (PMID 36205374)
- [Environmental Pollutants results in increased abundance of Polystyrenes] which results in increased expression of FAS mRNA (PMID 36205374)
- [Environmental Pollutants results in increased abundance of Polystyrenes] which results in increased expression of FAS protein (PMID 36205374)
- [Environmental Pollutants results in increased abundance of Polystyrenes] which results in increased expression of FASL mRNA (PMID 36205374)
- [Environmental Pollutants results in increased abundance of Polystyrenes] which results in increased phosphorylation of MAPK1 protein (PMID 36205374)
- [Environmental Pollutants results in increased abundance of Polystyrenes] which results in increased expression of MAPK3 mRNA (PMID 36205374)
- [Environmental Pollutants results in increased abundance of Polystyrenes] which results in increased phosphorylation of MAPK3 protein (PMID 36205374)
- [Environmental Pollutants results in increased abundance of Polystyrenes] which results in increased phosphorylation of MAPK8 protein (PMID 36205374)
- [Environmental Pollutants results in increased abundance of Polystyrenes] which results in increased expression of MAPK9 mRNA (PMID 36205374)
- [Environmental Pollutants results in increased abundance of Polystyrenes] which results in increased phosphorylation of MAPK9 protein (PMID 36205374)
- [Environmental Pollutants results in increased abundance of Polystyrenes] which results in decreased expression of MFN1 protein (PMID 36205374)
- [Environmental Pollutants results in increased abundance of Polystyrenes] which results in decreased expression of MFN2 protein (PMID 36205374)
- [Environmental Pollutants results in increased abundance of Polystyrenes] which results in decreased phosphorylation of MTOR protein (PMID 36205374)
- [Environmental Pollutants results in increased abundance of Polystyrenes] which results in increased expression of MTOR mRNA (PMID 36205374)
- [Environmental Pollutants results in increased abundance of Polystyrenes] which results in decreased expression of OPA1 protein (PMID 36205374)
- [Environmental Pollutants results in increased abundance of Polystyrenes] which results in increased expression of OPA1 mRNA (PMID 36205374)
- [Environmental Pollutants results in increased abundance of Polystyrenes] which results in increased expression of PIK3R1 mRNA (PMID 36205374)
- [Environmental Pollutants results in increased abundance of Polystyrenes] which results in increased expression of PTEN protein (PMID 36205374)
- [Environmental Pollutants results in increased abundance of Polystyrenes] which results in decreased expression of SQSTM1 protein (PMID 36205374)
- [Environmental Pollutants results in increased abundance of Polystyrenes] which results in increased expression of SQSTM1 mRNA (PMID 36205374)

Effects on cell and tissue processes:
- [Environmental Pollutants results in increased abundance of Polystyrenes] which results in decreased activation of protein kinase B activity, in Lung (PMID 36205374)
- [Environmental Pollutants results in increased abundance of Polystyrenes] which results in increased glutathione metabolic process, in Lung (PMID 36205374)
- [[Environmental Pollutants results in increased abundance of Polystyrenes] which results in increased glutathione metabolic process] which results in decreased abundance of Glutathione, in Lung (PMID 36205374)
- [Environmental Pollutants results in increased abundance of Polystyrenes] which results in increased lipid oxidation, in Lung (PMID 36205374)
- [[Environmental Pollutants results in increased abundance of Polystyrenes] which results in increased lipid oxidation] which results in increased abundance of Malondialdehyde, in Lung (PMID 36205374)
- [Environmental Pollutants results in increased abundance of Polystyrenes] which results in increased negative regulation of phosphatidylinositol 3-kinase signaling, in Lung (PMID 36205374)
- [Environmental Pollutants results in increased abundance of Polystyrenes] which results in increased positive regulation of apoptotic process, in Lung (PMID 36205374)
- [Environmental Pollutants results in increased abundance of Polystyrenes] which results in increased positive regulation of autophagosome assembly, in Lung (PMID 36205374)
- [Environmental Pollutants results in increased abundance of Polystyrenes] which results in increased positive regulation of cellular extravasation, in Leukocytes, Lung (PMID 36205374)
- [Environmental Pollutants results in increased abundance of Polystyrenes] which results in increased positive regulation of p38MAPK cascade, in Lung (PMID 36205374)
- [Environmental Pollutants results in increased abundance of Polystyrenes] which results in increased protein lipidation involved in autophagosome assembly, in Lung (PMID 36205374)
